HOXB2: innate immunity interactions
Curated in InnateDB. Organism: Homo sapiens.

HOXB2 physically interacts with Crebbp (physical interaction). pull down, PMID 11585930